7,9,10-trihydroxy-3-(2-oxopropyl)-1H-benzo[g]isochromen-1-one (cpd38774) in ModelSEED biochemistry

formula C16H12O6, charge 0; SMILES CC(=O)Cc1cc2cc3cc(=O)cc(O)c3c(O)c2c(O)o1; InChIKey RMFPUYWFAXYKBV-UHFFFAOYSA-N

Synonyms: 7,9,10-trihydroxy-3-(2-oxopropyl)-1H-naphtho[2,3-c]pyran-1-one

ChEBI 146009

Formed in:
- Acetyl-CoA + 7 H+ + 7 Malonyl-CoA => 2 H2O + 8 CoA + 7 CO2 + 7,9,10-trihydroxy-3-(2-oxopropyl)-1H-benzo[g]isochromen-1-one (rxn55348)
Consumed in:
- S-Adenosyl-L-methionine + 7,9,10-trihydroxy-3-(2-oxopropyl)-1H-benzo[g]isochromen-1-one <=> S-Adenosyl-homocysteine + H+ + 9,10-dihydroxy-7-methoxy-3-(2-oxopropyl)-1H-benzo[g]isochromen-1-one (rxn55349)